Automatic matches of the figure's words to Homo sapiens gene names (unchecked): CLDN8, CLDN23, MYH11, MYH14, ITPKA, P2RX3, CLDN3, PLN, MYLK, IGSF5, PLCB4, ITPR2, SLC25A4, LLGL2, PRKCZ, TJP3, ERBB3, RYR3, CGN, CAMK2B, ADCY8, PTGER3, IFIH1, JAK1, GRIN1, TACR1, PTGFR, SOCS3, ADAR, FOS, STAT1, CCL2, JUNB, HTR2A, CHRM3, EIF2AK2, MX1, IFNGR2, TNF, IRF7
Automatic matches of the figure's words to Mus musculus gene names (unchecked): st, Cldn8, Cldn23, Myh11, Myh14, Itpka, P2rx3, Cldn3, Pln, Mylk, Igsf5, Plcb4, Itpr2, Slc25a4, Llgl2, Prkcz, Tjp3, Erbb3, Ryr3, Cgn, Camk2b, Adcy8, Ptger3, Ifih1, Jak1, Grin1, Tacr1, Ptgfr, Socs3, Adar, Fos, Stat1, Ccl2, Junb, Htr2a, Chrm3, Eif2ak2, Mx1, Ifngr2, Tnf, Irf7

Caption: Protein association network visualization in STRING. DEGS of ST and GE endometrial cell types selected from significant KEGG pathways (Table ). Four functional modules can be seen in the network forming tightly connected clusters centered on JAK1 and STAT1 proteins. Two functional modules are related to ST over-expressed genes in SNEB (respectively tight junction pathway and calcium signaling pathway). One functional module is associated to ST under-expressed genes in SNEB (measles and influenza pathway). One functional module is related to GE over-expressed genes in SNEB. Line color indicates the type of predicted associations and supporting evidence at medium confidence score (0.4) (see STRING web site for color legends)
Paper: Analysis of the transcriptome of bovine endometrial cells isolated by laser micro-dissection (2): impacts of post-partum negative energy balance on stromal, glandular and luminal epithelial cells. Wiruntita Chankeaw, et al. BMC Genomics. 2021;22:450. PMC8212477, F4
Pathway figure: Analysis of the transcriptome of bovine endometrial cells isolated by laser micro-dissection (2): impacts of post-partum negative energy balance on stromal, glandular and luminal epithelial cells
